Phenylmethylsulfonyl Fluoride
organism not stated, Comparative Toxicogenomics Database, MeSH D010664

Phenylmethylsulfonyl Fluoride affects the activity of protein:
- PNPLA6 (PMID 8393746)
